Relations of Homo sapiens SMCR5 in Comparative Toxicogenomics Database, through Pathway Commons

SMCR5 is affected by cisplatin [PMID 27392435]; crocidolite asbestos [PMID 29523930]; sunitinib [PMID 31533062]; valproic acid [PMID 23527032, 29154799].